KCNJ12: pathway-derived functional interactions
Reactome functional interaction network. Organism: Homo sapiens.

KCNJ12 is acted on by [catalysis, same complex, shared input] GABBR1, GABBR2.
KCNJ12 is functionally linked, without direction, to [same complex, shared input] GNB1, GNG2.
KCNJ12 is functionally linked, without direction, to [same complex] KCNJ2.